Relations of Homo sapiens MDH2 in HumanCyc, through Pathway Commons
These relations were computed from reaction records, so a cited paper may support only one of the underlying steps.

MDH2 catalyses a step that follows the step catalysed by ACLY [PMID 20167786, 22718913]; ASPDH [PMID 20167786]; CLYBL [PMID 20167786, 24334609].
MDH2 catalyses a step that precedes the step catalysed by ME1 [PMID 1993674, 9933076, 15565635, 20167786]; ME2 [PMID 1993674, 9933076, 15565635, 20167786]; ME3 [PMID 1993674, 9933076, 15565635, 20167786].